Some cellular processes implicated in the pathogenesis of PAH
Pulmonary hypertension: Past, present and future. Robyn J. Barst. Ann Thorac Med. 2008 Jan-Mar;3(1):1-4. PMC2700428, Figure 2

Some cellular processes implicated in the pathogenesis of PAH. Extracellular mediators and cells (platelets) are highlighted in yellow, cell surface receptors and ion channels in purple, intracellular signaling in blue and nuclear responses in green. See text for detailed descriptions of pathogenic mechanisms and interactions among the many pathways that span the extracellular, membrane, cytosolic and nuclear domains. VEGF indicates vascular endothelial growth factor; its receptor is KDR. Intracellular transduction of this pathway is poorly understood. Endothelin is vasoactive and a mitogen, acting through Ca2 + channels and ERK/Jun kinases. Tyrosine kinase is the angiopoietin receptor, a system found to be upregulated in pulmonary vascular disease.56 Alk 1 and BMPR1-2 are receptors of the TGF-β superfamily, and BMP indicates bone morphogenetic protein. Alk 1 mutations cause hereditary hemorrhagic telangiectasia and some cases of Idiopathic Pulmonary Arterial Hypertension. Epidermal growth factor (EGF), tumour necrosis factor (TNF)-, angiotensin II (ANGII) and platelet-derived growth factor (PDGF) are all proliferative stimuli that act through tyrosine kinase receptors and are partially transduced by intracellular oxidant species. In the intracellular domain, SMADs are regulatory proteins that activate nuclear transcription factors and interact with MAP kinases. AML 1 is a nuclear transcription factor of potential importance. Elastase, downstream of AML 1, has been implicated in vascular disease in experimental animals. Viral proteins are found in vascular lesions in the lungs of patients with PAH, raising the possibility that they participate in its pathogenesis. Reprinted with permission from

Candidate Homo sapiens genes, from OCR of the figure and alias matching: VEGFD, KDR, PGF, EGF, MAPK3, TIE1, TNF, VEGFA, VEGFC, BMPR2, RUNX1, MAPK1, TGFB2, DYM, TGFB1, TGFB3, VEGFB
